MNXR109126: carotenoid beta-end group lyase (decyclizing)

Reaction: all-trans-neurosporene = beta-zeacarotene
Mass and charge balanced.
Compounds:
- all-trans-neurosporene (MNXM1370532; chebi:16833), C40H58, charge 0, SMILES CC(C)=CCC/C(C)=C/C=C/C(C)=C/C=C/C(C)=C/C=C/C=C(C)/C=C/C=C(\C)CC/C=C(\C)CCC=C(C)C
- beta-zeacarotene (MNXM734701; chebi:27533), C40H58, charge 0, SMILES CC(C)=CCC/C(C)=C/CC/C(C)=C/C=C/C(C)=C/C=C/C=C(C)/C=C/C=C(C)/C=C/C1=C(C)CCCC1(C)C
EC numbers: 5.5.1.-; 5.5.1.19 (lycopene beta-cyclase)

The same reaction in each source database:
- KEGG R04801 (carotenoid beta-end group lyase (decyclizing)): all-trans-Neurosporene <=> beta-Zeacarotene
- MetaCyc RXN-8038: all-trans neurosporene => beta-zeacarotene
- Rhea 67976: all-trans-neurosporene = beta-zeacarotene
- ModelSEED rxn11625 (carotenoid beta-end group lyase (decyclizing); R04801): Neurosporene = beta-Zeacarotene
- ModelSEED rxn24576 (RXN-8038.d; carotenoid beta-end group lyase (decyclizing)): Neurosporene = beta-Zeacarotene
